boldenone undecylenate
Bos taurus, Comparative Toxicogenomics Database, MeSH C001371

Interactions in context:
- [boldenone undecylenate co-treated with estradiol 3-benzoate] results in increased expression of AR mRNA (PMID 16023321)
- [boldenone undecylenate co-treated with estradiol 3-benzoate] results in decreased expression of DBI mRNA (PMID 16023321)
- [boldenone undecylenate co-treated with estradiol 3-benzoate] results in increased expression of ESR1 mRNA (PMID 16023321)
- [boldenone undecylenate co-treated with estradiol 3-benzoate] results in decreased expression of HMGCS1 mRNA (PMID 16023321)
- [boldenone undecylenate co-treated with estradiol 3-benzoate] results in decreased expression of HPGD mRNA (PMID 16023321)
- [boldenone undecylenate co-treated with estradiol 3-benzoate] results in increased expression of MAF mRNA (PMID 16023321)
- [boldenone undecylenate co-treated with estradiol 3-benzoate] results in decreased expression of SPDEF mRNA (PMID 16023321)
